EC 3.5.1.98: histone deacetylase (BRENDA) (part 2 of 9)
Reaction: hydrolysis of an N6-acetyl-lysine residue of a histone to yield a deacetylated histone

Johnson, C.A.; White, D.A.; Lavender, J.S.; O'Neill, L.P.; Turner, B.M. Human class I histone deacetylase complexes show enhanced catalytic activity in the presence of ATP and co-immunoprecipitate with the ATP-dependent chaperone protein Hsp70 (2002), J. Biol. Chem., 277, 9590-9597.
Organisms: Homo sapiens
Substrates and products: N6-lysine acetylated histone H2A + H2O -> histone H2A + acetate (substrate of isoforms HDAC1, HDAC2, HDAC. Isoform HDAC3 preferentially cleeaves lysines 5 H2A); N6-lysine acetylated histone H4 + H2O -> histone H4 + acetate (substrate of isoforms HDAC1, HDAC2, HDAC. HDAC3 preferentially cleeaves lysines 5 and 12 of H4. H4 tails in purified mononucleosomes are deacetylated by isoforms HDAC1 and HDAC3 only in presence of ATP)
Cofactors: ATP (required for deacetylation of histone H4 in purified nucleosomes by isoforms HDAC1 and HDAC3. ATP also enhances cleavage of free, non-nucleosomal histones by HDAC1 and HDAC3)
Subunits: isoforms HDAC1, HDAC2, HDAC3 co-immunoprecipitate with the ATP-dependent chaperone protein Hsp70

Klampfer, L.; Huang, J.; Swaby, L.A.; Augenlicht, L. Requirement of histone deacetylase activity for signaling by STAT1 (2004), J. Biol. Chem., 279, 30358-30368.
Organisms: Homo sapiens
Inhibitors (-): Butyrate (inhibition of histone deacetylase activity, resulting in prevention of interferon gamma-induced Janus kinase 1 activation, STAT1 phosphorylation, its nuclear translocation, and STAT1-dependent gene activation); suberoylanilide hydroxamic acid (inhibition of histone deacetylase activity, resulting in prevention of interferon gamma-induced Janus kinase 1 activation, STAT1 phosphorylation, its nuclear translocation, and STAT1-dependent gene activation); trichostatin A (inhibition of histone deacetylase activity, resulting in prevention of interferon gamma-induced Janus kinase 1 activation, STAT1 phosphorylation, its nuclear translocation, and STAT1-dependent gene activation)
Source tissue: HCT-116 cell; HKE-3 cell; HT-29 cell
Variants: silencing of isoforms HDAC1, HDAC2, HDAC3 by RNAi markedly decreases interferon gamma-driven gene activation. Overexpression of the enzymes enhances STAT1-driven transcriptional activity
Application: medicine (inhibitors of histone deacetylase activity sensitize colon cancer cells to interferon gamma-induced apoptosis through cooperative negative regulation of the Bcl-x expression)

Rossig, L.; Urbich, C.; Bruhl, T.; Dernbach, E.; Heeschen, C.; Chavakis, E.; Sasaki, K.; Aicher, D.; Diehl, F.; Seeger, F.; Potente, M.; Aicher, A.; Zanetta, L.; Dejana, E.; Zeiher, A.M.; Dimmeler, S. Histone deacetylase activity is essential for the expression of HoxA9 and for endothelial commitment of progenitor cells (2005), J. Exp. Med., 201, 1825-1835.
Organisms: Mus musculus
Natural substrates and products: histone deacetylases regulate the expression of HoxA9, which acts as a master switch to regulate the expression of prototypical endothelial-committed genes such as endothelial nitric oxide synthase, VE-cadherin, VEGF-R2, and mediates the shear stress-induced maturation of endothelial cells
Inhibitors (-): Butyrate (inhibition of histone deacetylases, results in down-regulation of HoxA9 expression); MS-275 (inhibition of histone deacetylases, results in down-regulation of HoxA9 expression); trichostatin A (inhibition of histone deacetylases, results in down-regulation of HoxA9 expression)
Source tissue: mononuclear cell

Suzuki, T.; Nagano, Y.; Kouketsu, A.; Matsuura, A.; Maruyama, S.; Kurotaki, M.; Nakagawa, H.; Miyata, N. Novel Inhibitors of human histone deacetylases: design, synthesis, enzyme inhibition, and cancer cell growth inhibition of SAHA-based non-hydroxamates (2005), J. Med. Chem., 48, 1019-1032.
Organisms: Homo sapiens
Protein: HDAC8 (Q9BY41)
Substrates and products: RHK(acetyl)K(acetyl)-fluorophore + H2O -> RHKK-fluorophore + acetate (i.e. Fluor de Lys, fluorogenic substrate)
Inhibitors (-): 6-mercapto-N-phenylhexanamide; 6-[(1-(mercaptomethyl)vinyl)amino]-N-phenylhexanamide; 7-mercapto-N-(2-phenyl-1,3-thiazol-5-yl)heptanamide; 7-mercapto-N-(3-phenoxyphenyl)heptanamide; 7-mercapto-N-phenylheptanamide (thiol formed by enzymatic hydrolysis in the cell reacts with the zinc ion in the active site of histone deacetylase. Molecular modeling of complex with histone HDAC8); 7-mercapto-N-pyridin-3-ylheptanamide; 7-mercapto-N-quinolin-3-ylheptanamide; N-(6-mercaptohexyl)-1-benzofuran-2-carboxamide; N-(6-mercaptohexyl)-1H-indole-2-carboxamide; N-(6-mercaptohexyl)-2-naphthamide; N-(6-mercaptohexyl)benzamide; N-biphenyl-3-yl-7-mercaptoheptanamide; N1-methyl-2-oxo-N9-phenylnonanediamide; S-[7-oxo-7-(2-phenyl1,3-thiazol-5-ylamino)heptyl] 2-methylpropanethioate (analysis of growth inhibition of various cancer cells and comparison with suberoylanilide hydroxamic acid); suberoylanilide hydroxamic acid
Ki: 0.0007 mM for 7-mercapto-N-phenylheptanamide
IC50: 0.000072 mM for 7-mercapto-N-quinolin-3-ylheptanamide (37°C); 0.000075 mM for N-biphenyl-3-yl-7-mercaptoheptanamide (37°C); 0.000079 mM for N-(6-mercaptohexyl)-1-benzofuran-2-carboxamide (37°C); 0.000085 mM for N-(6-mercaptohexyl)-2-naphthamide (37°C); 0.0001 mM for N-(6-mercaptohexyl)-1H-indole-2-carboxamide (37°C); 0.00011 mM for 7-mercapto-N-pyridin-3-ylheptanamide (37°C); 0.00017 mM for 7-mercapto-N-(2-phenyl-1,3-thiazol-5-yl)heptanamide (37°C); 0.00021 mM for 7-mercapto-N-phenylheptanamide (37°C); 0.00021 mM for 7-mercapto-N-(3-phenoxyphenyl)heptanamide (37°C); 0.00028 mM for suberoylanilide hydroxamic acid (37°C); 0.00034 mM for N1-methyl-2-oxo-N9-phenylnonanediamide (37°C); 0.00036 mM for N-(6-mercaptohexyl)benzamide (37°C); 0.00037 mM for 6-mercapto-N-phenylhexanamide (37°C); 0.00039 mM for 6-[(1-(mercaptomethyl)vinyl)amino]-N-phenylhexanamide (37°C)
Source tissue: HeLa cell (nuclear extract rich in histine deacetylase activity)
Crystal structure: molecular modelling of structure of isoform HDAC8 in complex with suberoylanilide hydroxamic acid and with 7-mercapto-N-phenylheptanamide

Liu, T.; Kapustin, G.; Etzkorn, F.A. Design and synthesis of a potent histone deacetylase inhibitor (2007), J. Med. Chem., 50, 2003-2006.
Organisms: Homo sapiens
Inhibitors (-): (2S)-2-(acetylamino)-3-[3-[(2S)-2-[[(2S)-2-ammonio-7-(hydroxyamino)-7-oxoheptanoyl]amino]-3-methoxy-3-oxopropyl]phenyl]propanoate; methyl (3R,6R,9R)-9-(acetylamino)-6-[6-(hydroxyamino)-6-oxohexyl]-5,8-dioxo-4,7-diazabicyclo[9.3.1]pentadeca-1(15),11,13-triene-3-carboxylate (tight binding competitive inhibition); methyl N-[(2S)-2-[(N-acetyl-L-alanyl)amino]-7-(hydroxyamino)-7-oxoheptanoyl]-L-phenylalaninate; suberoylanilide hydroxamic acid; trichostatin A
Ki: 0.0000137 mM for methyl (3R,6R,9R)-9-(acetylamino)-6-[6-(hydroxyamino)-6-oxohexyl]-5,8-dioxo-4,7-diazabicyclo[9.3.1]pentadeca-1(15),11,13-triene-3-carboxylate (HeLa cell nuclear extract)
IC50: 0.00004 mM for trichostatin A (isoform HDAC8); 0.000041 mM for trichostatin A (HeLa cell nuclear extract); 0.000046 mM for methyl (3R,6R,9R)-9-(acetylamino)-6-[6-(hydroxyamino)-6-oxohexyl]-5,8-dioxo-4,7-diazabicyclo[9.3.1]pentadeca-1(15),11,13-triene-3-carboxylate (HeLa cell nuclear extract); 0.000057 mM for methyl (3R,6R,9R)-9-(acetylamino)-6-[6-(hydroxyamino)-6-oxohexyl]-5,8-dioxo-4,7-diazabicyclo[9.3.1]pentadeca-1(15),11,13-triene-3-carboxylate (isoform HDAC1); 0.00006 mM for trichostatin A (isoform HDAC1); 0.00011 mM for suberoylanilide hydroxamic acid (HeLa cell nuclear extract); 0.000112 mM for suberoylanilide hydroxamic acid (isoform HDAC1); 0.000167 mM for methyl N-[(2S)-2-[(N-acetyl-L-alanyl)amino]-7-(hydroxyamino)-7-oxoheptanoyl]-L-phenylalaninate (HeLa cell nuclear extract); 0.000174 mM for methyl N-[(2S)-2-[(N-acetyl-L-alanyl)amino]-7-(hydroxyamino)-7-oxoheptanoyl]-L-phenylalaninate (isoform HDAC1); 0.00027 mM for suberoylanilide hydroxamic acid (isoform HDAC8); 0.231 mM for methyl (3R,6R,9R)-9-(acetylamino)-6-[6-(hydroxyamino)-6-oxohexyl]-5,8-dioxo-4,7-diazabicyclo[9.3.1]pentadeca-1(15),11,13-triene-3-carboxylate (isoform HDAC8); 4 mM for (2S)-2-(acetylamino)-3-[3-[(2S)-2-[[(2S)-2-ammonio-7-(hydroxyamino)-7-oxoheptanoyl]amino]-3-methoxy-3-oxopropyl]phenyl]propanoate (isoform HDAC1); 8.1 mM for (2S)-2-(acetylamino)-3-[3-[(2S)-2-[[(2S)-2-ammonio-7-(hydroxyamino)-7-oxoheptanoyl]amino]-3-methoxy-3-oxopropyl]phenyl]propanoate (HeLa cell nuclear extract)
Source tissue: HeLa cell

Han, A.; He, J.; Wu, Y.; Liu, J.O.; Chen, L. Mechanism of recruitment of class II histone deacetylases by myocyte enhancer factor-2 (2004), J. Mol. Biol., 345, 91-102.
Organisms: Homo sapiens
Variants: L175A mutation in fragment 155-220 of isoform HDAC4, binding to myocyte enhancer factor-2 is diminished; L175K mutation in fragment 155-220 of isoform HDAC4, binding to myocyte enhancer factor-2 is diminished; L180A mutation in fragment 155-220 of isoform HDAC4, little effect on binding to myocyte enhancer factor-2; L180K mutation in fragment 155-220 of isoform HDAC4, little effect on binding to myocyte enhancer factor-2; V171A mutation in fragment 155-220 of isoform HDAC4, little effect on binding to myocyte enhancer factor-2; V171K mutation in fragment 155-220 of isoform HDAC4, binding to myocyte enhancer factor-2 is diminished; V179A mutation in fragment 155-220 of isoform HDAC4, binding to myocyte enhancer factor-2 is diminished
Subunits: More class II histone deacetylases bind myocyte enhancer factor-2
Crystal structure: complex of isoform HDAC9 with myocyte enhancer factor-2 and DNA. HDAC9 binds to a hydrophobic groove of the myocyte enhancer factor-2 dimer. General mechainsm, by which class II histone deacetylases are recruited by myocyte enhancer factor-2
Cloning: expression in Escherichia coli

Broide, R.S.; Redwine, J.M.; Aftahi, N.; Young, W.; Bloom, F.E.; Winrow, C.J. Distribution of histone deacetylases 1-11 in the rat brain (2007), J. Mol. Neurosci., 31, 47-58.
Organisms: Rattus norvegicus
Source tissue: brain atlas on distribution of eleven histone deacetylase isoforms in the brain

Finnin, M.S.; Donigian, J.R.; Cohen, A.; Richon, V.M.; Rifkind, R.A.; Marks, P.A.; Breslow, R.; Pavletich, N.P. Structures of a histone deacetylase homologue bound to the TSA and SAHA inhibitors (1999), Nature, 401, 188-190.
Organisms: Aquifex aeolicus
Metals and ions: Zinc (enzyme active site consists of a tubular pocket, a zinc-binding site and two D-H charge-relay systems)
Crystal structure: free enzyme and in complexes with inhibitors trichostatin A and suberoylanilide hydroxamic acid. Active site consists of a tubular pocket, a zinc-binding site and two D-H charge-relay systems

Tong, J.J.; Liu, J.; Bertos, N.R.; Yang, X.J. Identification of HDAC10, a novel class II human histone deacetylase containing a leucine-rich domain (2002), Nucleic Acids Res., 30, 1114-1123.
Organisms: Homo sapiens
Protein: HDAC10 (Q969S8) (isoform HDAC10, class II enzyme)
Inhibitors (-): trichostatin A
Localisation: cytoplasm (enrichment of enzyme is cytoplasm is not sensitive to leptomycin B)
Source tissue: 293 cell; HEK-293T cell; HeLa cell; HeLa-S3 cell; kidney; liver; pancreas; ROS 17/2.8 cell; spleen
Subunits: enzyme has a bipartite modular structure consisting of a N-terminal putative deacetylase domain and a C-terminal leucine-rich domain. Isoform HDAC10 interacts with enzyme isoform HDAC3, but not with HDAC4 or HDAC6

Trojer, P.; Brandtner, E.M.; Brosch, G.; Loidl, P.; Galehr, J.; Linzmaier, R.; Haas, H.; Mair, K.; Tribus, M.; Graessle, S. Histone deacetylases in fungi: novel members, new facts (2003), Nucleic Acids Res., 31, 3971-3981.
Organisms: Aspergillus nidulans
Protein: hdaa (Q7Z8L7), hosB (Q7Z8L9) (hdaa (Q7Z8L7): isoform HdaA, major part of total histone deacetylase activity is due to HdaA; hosB (Q7Z8L9): isoform HosB)
Inhibitors (-): enzyme is part of a high molecular weight complex insensitive to trichostatin A; trichostatin A
Subunits: x * 120000, SDS-PAGE and calculated; x * 98000, SDS-PAGE and calculated
Molecular weight: 98000 Da (x * 98000, SDS-PAGE and calculated); 120000 Da (x * 120000, SDS-PAGE and calculated); 400000-500000 Da (gel filtration, enzyme is part of a high molecular weight complex); 600000 Da (gel filtration, enzyme is part of a high molecular weight complex insensitive to trichostatin A)
Cloning: His-tagged expression in Escherichia coli
Names used: HosB

Vannini, A.; Volpari, C.; Filocamo, G.; Casavola, E.C.; Brunetti, M.; Renzoni, D.; Chakravarty, P.; Paolini, C.; De Francesco, R.; Gallinari, P.; Steinkuhler, C.; Di Marco, S. Crystal structure of a eukaryotic zinc-dependent histone deacetylase, human HDAC8, complexed with a hydroxamic acid inhibitor (2004), Proc. Natl. Acad. Sci. USA, 101, 15064-15069.
Organisms: Homo sapiens
Protein: HDAC8 (Q9BY41) (isoforms HDAC1, HDAC3, HDAC8)
Metals and ions: K+ (presence of two potassium ions in the structure of isoform HDAC8, one of which interacts with the key catalytic residues. Direct role of potassium in fold stabilization)
Inhibitors (-): apicidin; N-hydroxy-4-(methyl[(5-pyridin-2-yl-2-thienyl)sulfonyl]amino)benzamide; pyridin-3-ylmethyl (4-[[(2-aminophenyl)amino]carbonyl]benzyl)carbamate (i.e. MS27-275); suberoylanilide hydroxamic acid; trichostatin A
IC50: 0.0000006 mM for trichostatin A (isoform HDAC3); 0.0000007 mM for apicidin (isoform HDAC3); 0.0000015 mM for trichostatin A (isoform HDAC1); 0.000002 mM for apicidin (isoform HDAC1); 0.000044 mM for N-hydroxy-4-(methyl[(5-pyridin-2-yl-2-thienyl)sulfonyl]amino)benzamide (isoform HDAC3); 0.000086 mM for N-hydroxy-4-(methyl[(5-pyridin-2-yl-2-thienyl)sulfonyl]amino)benzamide (isoform HDAC1); 0.000106 mM for suberoylanilide hydroxamic acid (isoform HDAC3); 0.000119 mM for suberoylanilide hydroxamic acid (isoform HDAC1); 0.000175 mM for N-hydroxy-4-(methyl[(5-pyridin-2-yl-2-thienyl)sulfonyl]amino)benzamide (isoform HDAC8); 0.000185 mM for pyridin-3-ylmethyl (4-[[(2-aminophenyl)amino]carbonyl]benzyl)carbamate (isoform HDAC1); 0.000201 mM for pyridin-3-ylmethyl (4-[[(2-aminophenyl)amino]carbonyl]benzyl)carbamate (isoform HDAC3); 0.00049 mM for trichostatin A (isoform HDAC8); 0.001 mM for apicidin (isoform HDAC8); 0.004 mM for suberoylanilide hydroxamic acid (isoform HDAC8); 0.01 mM for pyridin-3-ylmethyl (4-[[(2-aminophenyl)amino]carbonyl]benzyl)carbamate (isoform HDAC8)
Variants: knock-down of isoform HDAC8 expression by RNAi inhibits growth of human lung, colon, and cervical cancer cell lines
Crystal structure: molecular modeling of isoform HDAC8 in complex with inhibitor N-hydroxy-4-(methyl[(5-pyridin-2-yl-2-thienyl)sulfonyl]amino)benzamide
Application: medicine (knock-down of isoform HDAC8 expression by RNAi inhibits growth of human lung, colon, and cervical cancer cell lines)

Guo, L.; Han, A.; Bates, D.L.; Cao, J.; Chen, L. Crystal structure of a conserved N-terminal domain of histone deacetylase 4 reveals functional insights into glutamine-rich domains (2007), Proc. Natl. Acad. Sci. USA, 104, 4297-4302.
Organisms: Homo sapiens
Protein: HDAC4 (P56524) (isoform HDAC4)
Crystal structure: N-terminal glutamine-rich fragment, residues 62-153. The glutamine-rich domain folds into an alpha-helix that assembles as a tetramer lacking regularly arranged apolar residues and an extended hydrophobic core. Instead, the protein interfaces consist of multiple hydrophobic patches interspersed with polar interaction networks, wherein clusters of glutamines engage in extensive intra- and interhelical interactions. In solution, the tetramer undergoes rapid equilibrium with monomer and intermediate species

Hassig, C.A.; Tong, J.K.; Fleischer, T.C.; Owa, T.; Grable, P.G.; Ayer, D.E.; Schreiber, S.L. A role for histone deacetylase activity in HDAC1-mediated transcriptional repression (1998), Proc. Natl. Acad. Sci. USA, 95, 3519-3524.
Organisms: Homo sapiens
Natural substrates and products: additional information; comment, then products: isoforms HDAC1 and HDAC2 are associated in vivo, complex is able to deacetylate all four core histones in vitro (not stated)
Substrates and products: isoforms HDAC1 and HDAC2 are associated in vivo, complex is able to deacetylate all four core histones in vitro; products: (not stated)
Inhibitors (-): trapoxin
Source tissue: HeLa cell
Variants: D174N isoform HDAC1 mutant, about 5% of wild-type activity, reduced ability to bind a trapoxin-affinity matrix and decreased interaction with proteins RbAp48 and mSin3A; D174N/D176N isoform HDAC1 mutant, about 3% of wild-type activity, reduced ability to bind a trapoxin-affinity matrix and decreased interaction with proteins RbAp48 and mSin3A; D176N isoform HDAC1 mutant, about 3% of wild-type activity, reduced ability to bind a trapoxin-affinity matrix and decreased interaction with proteins RbAp48 and mSin3A; H141A isoform HDAC1 mutant, about 20% of wild-type activity, reduced ability to bind a trapoxin-affinity matrix; H141F/H199A isoform HDAC1 mutant, about 10% of wild-type activity, reduced ability to bind a trapoxin-affinity matrix and decreased interaction with proteins RbAp48 and mSin3A; H199A isoform HDAC1 mutant, about 10% of wild-type activity, reduced ability to bind a trapoxin-affinity matrix and decreased interaction with proteins RbAp48 and mSin3A
Subunits: More isoforms HDAC1 and HDAC2 are associated in vivo, complex is able to deacetylate all four core histones in vitro
Cloning: expression in SV40 T-Ag Jurkat cells
Organism: isoforms HDAC1 and HDAC2

Zhou, X.; Marks, P.A.; Rifkind, R.A.; Richon, V.M. Cloning and characterization of a histone deacetylase, HDAC9 (2001), Proc. Natl. Acad. Sci. USA, 98, 10572-10577.
Organisms: Homo sapiens
Protein: HDAC9 (Q9UKV0) (isoform HDAC9, class II enzyme with several alternatively spliced isoforms)
Substrates and products: isoforms HDAC9 and HDAC9a both contain the histone deacetylase catalytic domain, possess histone deacetylase activity, and also repress myocyte enhancer-binding factor-2 mediated transcription
Source tissue: brain (high-level expression); skeletal muscle (high-level expression)

Geiger, R.C.; Kaufman, C.D.; Lam, A.P.; Budinger, G.R.; Dean, D.A. Tubulin acetylation and histone deacetylase 6 activity in the lung under cyclic load (2009), Am. J. Respir. Cell Mol. Biol., 40, 76-82.
Organisms: Homo sapiens, Mus musculus
Protein: Hdac6 (Q9Z2V5) [Mus musculus]
Natural substrates and products: deacetylation of tubulin [Homo sapiens, Mus musculus]
Inhibitors (-): when A-549 cells are stretched for 24 h cytoplasmic HDAC activity is decreased [Homo sapiens]; shRNA [Homo sapiens, Mus musculus]
Localisation: cytoplasm [Homo sapiens, Mus musculus]
Source tissue: A-549 cell [Homo sapiens]; lung [Mus musculus]
Purification: cytoplasmic lysates are prepared [Homo sapiens, Mus musculus]
Names used: HDAC6 [Homo sapiens, Mus musculus]; histone deacetylase 6 [Homo sapiens, Mus musculus]; tubulin deacetylase [Homo sapiens, Mus musculus]

Han, Y.; Jeong, H.M.; Jin, Y.H.; Kim, Y.J.; Jeong, H.G.; Yeo, C.Y.; Lee, K.Y. Acetylation of histone deacetylase 6 by p300 attenuates its deacetylase activity (2009), Biochem. Biophys. Res. Commun., 383, 88-92.
Organisms: Homo sapiens
Natural substrates and products: HDAC6 deacetylases tubulins, best noted substrate is beta-tubulin
Inhibitors (-): p300 (p300 can inactivate HDAC6 by acetylation)
Source tissue: HEK-293 cell
Temperature optimum: 25 °C (in vitro tubulin deacetylation assay)
Cloning: Myc-, HA- or, GFP-tagged HDAC6 are constructed in a CMV promoter-derrived mammalian expression vector, pCS4+
Names used: histone deacetylase 6

Osoata, G.O.; Yamamura, S.; Ito, M.; Vuppusetty, C.; Adcock, I.M.; Barnes, P.J.; Ito, K. Nitration of distinct tyrosine residues causes inactivation of histone deacetylase 2 (2009), Biochem. Biophys. Res. Commun., 384, 366-371.
Organisms: Homo sapiens
Protein: HDAC2 (Q92769)
Inhibitors (-): nitration of distinct tyrosine residues; nitrative/oxidative stress reduce HDAC2 expression via nitration of distinct tyrosine residues. Peroxynitrite, hydrogen peroxide and cigarette smoke-conditioned medium reduce HDAC2 expression in A549 epithelial cells in vitro. This reduction is due to increased proteasomal degradation following ubiquitination rather than reduction of mRNA expression or stability; peroxynitrite (activity of wild-type enzyme is reduced to 38% in presence of peroxynitrite. Activities of mutants Y153A and Y253A are 233 completely abolished in the presence of peroxynitrite. Mutant Y146A shows 32% reduction in activity)
Function: metabolism (nitrative/oxidative stress reduce HDAC2 expression via nitration of distinct tyrosine residues. Peroxynitrite, hydrogen peroxide and cigarette smoke-conditioned medium reduce HDAC2 expression in A549 epithelial cells in vitro. This reduction is due to increased proteasomal degradation following ubiquitination rather than reduction of mRNA expression or stability)
Localisation: nucleus
Source tissue: A-549 cell; lung; U2-OS cell
Variants: Y146A (mutant, constructed for identification of tyrosine residues responsible for HDAC2 degradation); Y146A (in presence of peroxynitrite, activity is reduced by 32%. In presence of 3-morpholinosydonomine, activity is reduced similar to wild-type); Y153A (mutant, constructed for identification of tyrosine residues responsible for HDAC2 degradation); Y153A (in presence of 3-morpholinosydonomine, activity is reduced similar to wild-type. In presence of peroxynitrite, activity is abolished); Y253A (mutant, constructed for identification of tyrosine residues responsible for HDAC2 degradation); Y253A (Y253 is at least partly responsible for the proteasomal degradation of HDAC2 under nitrative stress. Activity is not reduced in presence of 3-morpholinosydonomine)
Molecular weight: 65000 Da (determined by SDS-PAGE and Western Blot analysis)
Application: medicine (HDAC2 is nitrated under nitrative/oxidative stress and in the peripheral lung tissues of smokers and patients with chronic obstructive pulmonary disease)
Names used: HDAC2; histone deacetylase 2

Dowling, D.P.; Gantt, S.L.; Gattis, S.G.; Fierke, C.A.; Christianson, D.W. Structural studies of human histone deacetylase 8 and its site-specific variants complexed with substrate and inhibitors (2008), Biochemistry, 47, 13554-13563.
Organisms: Homo sapiens
Protein: HDAC8 (Q9BY41)
Substrates and products: Fluor de Lys HDAC8 substrate + H2O -> ? (commercially available kit); N-acetyl-arginine-histidine-acetyl-lysine-acetyl-lysine-coumarin + H2O -> ? (substrate in crystallized enzyme-substrate complex)
Metals and ions: Co2+; Fe2+; Zn2+
Inhibitors (-): 3-(1-methyl-4-phenylacetyl-1H-2-pyrrolyl)-N-hydroxy-2-propenamide (APHA); 4-(dimethylamino)-N-[7-(hydroxyamino)-7-oxoheptyl]benzamide (M344); suberoylanilide hydroxamic acid (SAHA); trichostatin A (TSA)
KM: 0.14 mM for Fluor de Lys HDAC8 substrate (Co2+-D101E mutant); 0.16 mM for Fluor de Lys HDAC8 substrate (Co2+-wild type); 1 mM for Fluor de Lys HDAC8 substrate (Co2+-D101A mutant, larger than 1.00); 1 mM for Fluor de Lys HDAC8 substrate (Co2+-D101L mutant, larger than 1.00); 1 mM for Fluor de Lys HDAC8 substrate (Co2+-D101N mutant, larger than 1.00); 1 mM for Fluor de Lys HDAC8 substrate (Co2+-H143A mutant, larger than 1.00); 1.1 mM for Fluor de Lys HDAC8 substrate (Zn2+-wild type)
kcat: 0.15 s-1 for Fluor de Lys HDAC8 substrate (Co2+-D101E mutant); 0.9 s-1 for Fluor de Lys HDAC8 substrate (Zn2+-wild type); 1.2 s-1 for Fluor de Lys HDAC8 substrate (Co2+-wild type)
Variants: D101A (mutant, confirms that the strictly conserved side chain of D101 is crucial for the function of the L2 loop); D101E (mutant, confirms that the strictly conserved side chain of D101 is crucial for the function of the L2 loop); D101L (mutant, confirms that the strictly conserved side chain of D101 is crucial for the function of the L2 loop); D101N (mutant, confirms that the strictly conserved side chain of D101 is crucial for the function of the L2 loop); H143A (mutant, the substitution abolishes enzyme activity)
pH optimum: 8 (activity assay)
Temperature optimum: 25 °C (activity assay)
Crystal structure: seven structures of wild-type HDAC8 and mutants in complex with inhibitors or substrate are determined to a resolution of 1.8 to 3.3 A
Cloning: a pET20b-derived HDAC8-His expression plasmid with optimized codon usage, pHD2-His, is modified to add a factor Xa cleavage site, generating pHD2-Xa-His
Purification: proteins are expressed in Escherichia coli BL21DE3 cells and purified using nickel nitrilotriacetic acid or TALON affinity resin, a GE HiTrap Q HP and a Superdex 26-60 column
Names used: histone deacetylase 8

Perrino, E.; Cappelletti, G.; Tazzari, V.; Giavini, E.; Del Soldato, P.; Sparatore, A. New sulfurated derivatives of valproic acid with enhanced histone deacetylase inhibitory activity (2008), Bioorg. Med. Chem. Lett., 18, 1893-1897.
Organisms: Homo sapiens
Metals and ions: Zn2+
Inhibitors (-): 2-[(methylsulfonyl)sulfanyl]ethanaminium bromide; 2-[(methylsulfonyl)sulfanyl]ethyl 2-propylpentanoate; 4-(3-thioxo-3H-1,2-dithiol-5-yl)phenyl 2-propylpentanoate; 5-(4-hydroxyphenyl)-3H-1,2-dithiol-3-thione; Butyric acid; S-(2-hydroxyethyl) methanesulfonothioate; S-[2-[(2-propylpentanoyl)amino]ethyl]methanesulfonothioate; Valproic acid
IC50: 0.00045 mM for 5-(4-hydroxyphenyl)-3H-1,2-dithiol-3-thione (ADTOH); 0.0096 mM for 2-[(methylsulfonyl)sulfanyl]ethyl 2-propylpentanoate; 0.0175 mM for S-[2-[(2-propylpentanoyl)amino]ethyl]methanesulfonothioate; 0.0564 mM for 4-(3-thioxo-3H-1,2-dithiol-5-yl)phenyl 2-propylpentanoate; 0.102 mM for S-(2-hydroxyethyl) methanesulfonothioate; 0.198 mM for 2-[(methylsulfonyl)sulfanyl]ethanaminium bromide; 0.995 mM for Valproic acid
Source tissue: A-549 cell
Application: medicine (HDAC inhibitors are a promising class of anticancer agents)
Names used: HDAC; histone deacetylase

Mai, A.; Perrone, A.; Nebbioso, A.; Rotili, D.; Valente, S.; Tardugno, M.; Massa, S.; De Bellis, F.; Altucci, L. Novel uracil-based 2-aminoanilide and 2-aminoanilide-like derivatives: histone deacetylase inhibition and in-cell activities (2008), Bioorg. Med. Chem. Lett., 18, 2530-2535.
Organisms: Homo sapiens
Natural substrates and products: histone deacetylases catalyse the removal of the N-acetyl lysine residues from the histone tails, they also deacetylate a growing number of non-histone proteins
Metals and ions: Zn2+
Inhibitors (-): MC1863; MS-275; N-(2-aminophenyl)-4-[[(4-biphenyl-4-yl-6-oxo-1,6-dihydropyrimidin-2-yl)sulfanyl]methyl]benzamide; N-(2-aminophenyl)-4-[[(6-oxo-4-phenyl-1,6-dihydropyrimidin-2-yl)sulfanyl]methyl]benzamide; N-(2-aminophenyl)-5-[(4-biphenyl-4-yl-6-oxo-1,6-dihydropyrimidin-2-yl)sulfanyl]pentanamide; N-(2-aminophenyl)-5-[(6-oxo-4-phenyl-1,6-dihydropyrimidin-2-yl)sulfanyl]pentanamide; N-(2-aminophenyl)-6-(4-biphenyl-4-yl-6-oxo-1,6-dihydropyrimidin-2-yl)hexanamide; N-(2-aminophenyl)-6-(6-oxo-4-phenyl-1,6-dihydropyrimidin-2-yl)hexanamide; N-(2-aminopyridin-3-yl)-5-[(6-oxo-4-phenyl-1,6-dihydropyrimidin-2-yl)sulfanyl]pentanamide; N-(2-hydroxyphenyl)-5-[(6-oxo-4-phenyl-1,6-dihydropyrimidin-2-yl)sulfanyl]pentanamide; N-(4-aminopyrimidin-5-yl)-5-[(6-oxo-4-phenyl-1,6-dihydropyrimidin-2-yl)sulfanyl]pentanamide; N-(8-aminonaphthalen-1-yl)-5-[(4-biphenyl-4-yl-6-oxo-1,6-dihydropyrimidin-2-yl)sulfanyl]pentanamide; N-(8-aminonaphthalen-1-yl)-5-[(6-oxo-4-phenyl-1,6-dihydropyrimidin-2-yl)sulfanyl]pentanamide; N-(8-aminonaphthalen-1-yl)-6-(4-biphenyl-4-yl-6-oxo-1,6-dihydropyrimidin-2-yl)hexanamide; N-(8-aminonaphthalen-1-yl)-6-(6-oxo-4-phenyl-1,6-dihydropyrimidin-2-yl)hexanamide; PAOA; SAHA
Source tissue: U-937 cell
Application: medicine (class I and II HDACs are generally considered valuable therapeutic targets for the treatment of leukemia and solid tumors)
Names used: HDAC; histone deacetylase

Wang, H.; Yu, N.; Song, H.; Chen, D.; Zou, Y.; Deng, W.; Lye, P.L.; Chang, J.; Ng, M.; Sun, E.T.; Sangthongpitag, K.; Wang, X.; Wu, X.; Khng, H.H.; Fang, L.; Goh, S.K.; Ong, W.C.; Bonday, Z.; Stuenkel, W.; Poulsen, A.; Entzeroth, M. N-Hydroxy-1,2-disubstituted-1H-benzimidazol-5-yl acrylamides as novel histone deacetylase inhibitors: Design, synthesis, SAR studies, and in vivo antitumor activity (2009), Bioorg. Med. Chem. Lett., 19, 1403-1408.
Organisms: Homo sapiens
Inhibitors (-): (2E)-3-[1,2-bis(2-phenylethyl)-1H-benzimidazol-5-yl]-N-hydroxyprop-2-enamide; (2E)-3-[1-benzyl-2-(2-phenylethyl)-1H-benzimidazol-5-yl]-N-hydroxyprop-2-enamide; (2E)-3-[1-benzyl-2-(2-phenylethyl)-1H-benzimidazol-6-yl]-N-hydroxyprop-2-enamide; (2E)-3-[1-ethyl-2-(2-phenylethyl)-1H-benzimidazol-5-yl]-N-hydroxyprop-2-enamide; (2E)-3-[1-[2-(diethylamino)ethyl]-2-(2-phenylethyl)-1H-benzimidazol-5-yl]-N-hydroxyprop-2-enamide; (2E)-3-[1-[3-(dimethylamino)-2,2-dimethylpropyl]-2-(2-phenylethyl)-1H-benzimidazol-5-yl]-N-hydroxyprop-2-enamide; (2E)-3-[1-[3-(dimethylamino)propyl]-2-(2-phenylethyl)-1H-benzimidazol-5-yl]-N-hydroxyprop-2-enamide; (2E)-3-[1-[4-(dimethylamino)butyl]-2-(2-phenylethyl)-1H-benzimidazol-5-yl]-N-hydroxyprop-2-enamide; (2E)-3-[2-cyclohexyl-1-(3-hydroxypropyl)-1H-benzimidazol-5-yl]-N-hydroxyprop-2-enamide; (2E)-3-[2-[(benzyloxy)methyl]-1-(3-hydroxypropyl)-1H-benzimidazol-5-yl]-N-hydroxyprop-2-enamide; (2E)-N-(2-aminophenyl)-3-[2-(2-phenylethyl)-1-(pyridin-2-ylmethyl)-1H-benzimidazol-5-yl]prop-2-enamide; (2E)-N-hydroxy-3-[1-(2-morpholin-4-ylethyl)-2-(2-phenylethyl)-1H-benzimidazol-5-yl]prop-2-enamide; (2E)-N-hydroxy-3-[1-(3-hydroxypropyl)-1H-benzimidazol-5-yl]prop-2-enamide; (2E)-N-hydroxy-3-[1-(3-hydroxypropyl)-2-(1-methylethyl)-1H-benzimidazol-5-yl]prop-2-enamide; (2E)-N-hydroxy-3-[1-(3-hydroxypropyl)-2-(2-methylpropyl)-1H-benzimidazol-5-yl]prop-2-enamide; (2E)-N-hydroxy-3-[1-(3-hydroxypropyl)-2-(2-phenylethyl)-1H-benzimidazol-5-yl]prop-2-enamide; (2E)-N-hydroxy-3-[1-(3-hydroxypropyl)-2-(2-phenylpropyl)-1H-benzimidazol-5-yl]prop-2-enamide; (2E)-N-hydroxy-3-[1-(3-hydroxypropyl)-2-octyl-1H-benzimidazol-5-yl]prop-2-enamide; (2E)-N-hydroxy-3-[1-(3-hydroxypropyl)-2-thiophen-3-yl-1H-benzimidazol-5-yl]prop-2-enamide; (2E)-N-hydroxy-3-[1-(3-methoxypropyl)-2-(2-phenylethyl)-1H-benzimidazol-5-yl]prop-2-enamide; (2E)-N-hydroxy-3-[1-(3-morpholin-4-ylpropyl)-2-(2-phenylethyl)-1H-benzimidazol-5-yl]prop-2-enamide; (2E)-N-hydroxy-3-[1-methyl-2-(2-phenylethyl)-1H-benzimidazol-5-yl]prop-2-enamide; (2E)-N-hydroxy-3-[1-[3-(1H-imidazol-1-yl)propyl]-2-(2-phenylethyl)-1H-benzimidazol-5-yl]prop-2-enamide; (2E)-N-hydroxy-3-[1-[3-(2-oxopyrrolidin-1-yl)propyl]-2-(2-phenylethyl)-1H-benzimidazol-5-yl]prop-2-enamide; (2E)-N-hydroxy-3-[2-(2-phenylethyl)-1-(2-piperidin-1-ylethyl)-1H-benzimidazol-5-yl]prop-2-enamide; (2E)-N-hydroxy-3-[2-(2-phenylethyl)-1-(2-pyrrolidin-1-ylethyl)-1H-benzimidazol-5-yl]prop-2-enamide; (2E)-N-hydroxy-3-[2-(2-phenylethyl)-1-(3,4,5-trimethoxybenzyl)-1H-benzimidazol-5-yl]prop-2-enamide; (2E)-N-hydroxy-3-[2-(2-phenylethyl)-1-(3-pyrrolidin-1-ylpropyl)-1H-benzimidazol-5-yl]prop-2-enamide; (2E)-N-hydroxy-3-[2-(2-phenylethyl)-1-(pyridin-2-ylmethyl)-1H-benzimidazol-5-yl]prop-2-enamide; (2E)-N-hydroxy-3-[2-(2-phenylethyl)-1-propyl-1H-benzimidazol-5-yl]prop-2-enamide; (2E)-N-hydroxy-3-[2-(2-phenylethyl)-1H-benzimidazol-5-yl]prop-2-enamide; 3-[5-[(1E)-3-(hydroxyamino)-3-oxoprop-1-en-1-yl]-2-(2-phenylethyl)-1H-benzimidazol-1-yl]propanoic acid; belinostat (PXD101); entinostat (MS-275); N-hydroxy-1-(3-hydroxypropyl)-2-(2-phenylethyl)-1H-benzimidazole-5-carboxamide; N-hydroxy-2-[1-methyl-2-(2-phenylethyl)-1H-benzimidazol-5-yl]cyclopropanecarboxamide; N-hydroxy-3-[1-(3-hydroxypropyl)-2-(2-methylpropyl)-1H-benzimidazol-5-yl]propanamide; N-hydroxy-3-[2-(2-phenylethyl)-1-(3,4,5-trimethoxybenzyl)-1H-benzimidazol-5-yl]propanamide; romidepsin (FK228); vorinostat (SAHA)
IC50: 0.000026 mM for (2E)-N-hydroxy-3-[2-(2-phenylethyl)-1-(2-piperidin-1-ylethyl)-1H-benzimidazol-5-yl]prop-2-enamide; 0.000035 mM for (2E)-N-hydroxy-3-[2-(2-phenylethyl)-1-(2-pyrrolidin-1-ylethyl)-1H-benzimidazol-5-yl]prop-2-enamide; 0.000041 mM for (2E)-3-[1-[3-(dimethylamino)-2,2-dimethylpropyl]-2-(2-phenylethyl)-1H-benzimidazol-5-yl]-N-hydroxyprop-2-enamide; 0.000047 mM for (2E)-N-hydroxy-3-[2-(2-phenylethyl)-1-(3,4,5-trimethoxybenzyl)-1H-benzimidazol-5-yl]prop-2-enamide; 0.000052 mM for (2E)-3-[1-[2-(diethylamino)ethyl]-2-(2-phenylethyl)-1H-benzimidazol-5-yl]-N-hydroxyprop-2-enamide; 0.00008 mM for (2E)-N-hydroxy-3-[1-(3-hydroxypropyl)-2-(2-phenylpropyl)-1H-benzimidazol-5-yl]prop-2-enamide; 0.0001 mM for (2E)-N-hydroxy-3-[1-(3-hydroxypropyl)-2-(2-methylpropyl)-1H-benzimidazol-5-yl]prop-2-enamide; 0.00016 mM for (2E)-3-[1-[4-(dimethylamino)butyl]-2-(2-phenylethyl)-1H-benzimidazol-5-yl]-N-hydroxyprop-2-enamide; 0.00016 mM for (2E)-N-hydroxy-3-[1-[3-(1H-imidazol-1-yl)propyl]-2-(2-phenylethyl)-1H-benzimidazol-5-yl]prop-2-enamide; 0.00017 mM for (2E)-3-[2-[(benzyloxy)methyl]-1-(3-hydroxypropyl)-1H-benzimidazol-5-yl]-N-hydroxyprop-2-enamide; 0.00017 mM for (2E)-N-hydroxy-3-[1-(3-hydroxypropyl)-2-(2-phenylethyl)-1H-benzimidazol-5-yl]prop-2-enamide; 0.00017 mM for (2E)-N-hydroxy-3-[2-(2-phenylethyl)-1-propyl-1H-benzimidazol-5-yl]prop-2-enamide; 0.00017 mM for (2E)-N-hydroxy-3-[2-(2-phenylethyl)-1H-benzimidazol-5-yl]prop-2-enamide; 0.00017 mM for N-hydroxy-3-[2-(2-phenylethyl)-1-(3,4,5-trimethoxybenzyl)-1H-benzimidazol-5-yl]propanamide; 0.00019 mM for (2E)-3-[1-[3-(dimethylamino)propyl]-2-(2-phenylethyl)-1H-benzimidazol-5-yl]-N-hydroxyprop-2-enamide; 0.0002 mM for (2E)-N-hydroxy-3-[1-[3-(2-oxopyrrolidin-1-yl)propyl]-2-(2-phenylethyl)-1H-benzimidazol-5-yl]prop-2-enamide; 0.00021 mM for (2E)-N-hydroxy-3-[1-(3-methoxypropyl)-2-(2-phenylethyl)-1H-benzimidazol-5-yl]prop-2-enamide; 0.00022 mM for (2E)-3-[1-ethyl-2-(2-phenylethyl)-1H-benzimidazol-5-yl]-N-hydroxyprop-2-enamide; 0.00025 mM for (2E)-N-hydroxy-3-[1-(3-morpholin-4-ylpropyl)-2-(2-phenylethyl)-1H-benzimidazol-5-yl]prop-2-enamide; 0.00025 mM for (2E)-N-hydroxy-3-[2-(2-phenylethyl)-1-(pyridin-2-ylmethyl)-1H-benzimidazol-5-yl]prop-2-enamide; 0.00026 mM for (2E)-N-hydroxy-3-[1-methyl-2-(2-phenylethyl)-1H-benzimidazol-5-yl]prop-2-enamide; 0.00027 mM for (2E)-N-hydroxy-3-[1-(2-morpholin-4-ylethyl)-2-(2-phenylethyl)-1H-benzimidazol-5-yl]prop-2-enamide; 0.00031 mM for (2E)-N-hydroxy-3-[2-(2-phenylethyl)-1-(3-pyrrolidin-1-ylpropyl)-1H-benzimidazol-5-yl]prop-2-enamide; 0.00041 mM for (2E)-3-[1-benzyl-2-(2-phenylethyl)-1H-benzimidazol-5-yl]-N-hydroxyprop-2-enamide; 0.00053 mM for (2E)-N-hydroxy-3-[1-(3-hydroxypropyl)-2-octyl-1H-benzimidazol-5-yl]prop-2-enamide; 0.00088 mM for (2E)-3-[1,2-bis(2-phenylethyl)-1H-benzimidazol-5-yl]-N-hydroxyprop-2-enamide; 0.0011 mM for (2E)-N-hydroxy-3-[1-(3-hydroxypropyl)-1H-benzimidazol-5-yl]prop-2-enamide; 0.0012 mM for (2E)-3-[1-benzyl-2-(2-phenylethyl)-1H-benzimidazol-6-yl]-N-hydroxyprop-2-enamide; 0.0013 mM for N-hydroxy-2-[1-methyl-2-(2-phenylethyl)-1H-benzimidazol-5-yl]cyclopropanecarboxamide; 0.0017 mM for (2E)-N-hydroxy-3-[1-(3-hydroxypropyl)-2-(1-methylethyl)-1H-benzimidazol-5-yl]prop-2-enamide; 0.0019 mM for (2E)-N-hydroxy-3-[1-(3-hydroxypropyl)-2-thiophen-3-yl-1H-benzimidazol-5-yl]prop-2-enamide; 0.0023 mM for 3-[5-[(1E)-3-(hydroxyamino)-3-oxoprop-1-en-1-yl]-2-(2-phenylethyl)-1H-benzimidazol-1-yl]propanoic acid; 0.0032 mM for (2E)-3-[2-cyclohexyl-1-(3-hydroxypropyl)-1H-benzimidazol-5-yl]-N-hydroxyprop-2-enamide; 0.0033 mM for N-hydroxy-1-(3-hydroxypropyl)-2-(2-phenylethyl)-1H-benzimidazole-5-carboxamide; 0.01 mM for N-hydroxy-3-[1-(3-hydroxypropyl)-2-(2-methylpropyl)-1H-benzimidazol-5-yl]propanamide (larger than 0.010); 0.1 mM for (2E)-N-(2-aminophenyl)-3-[2-(2-phenylethyl)-1-(pyridin-2-ylmethyl)-1H-benzimidazol-5-yl]prop-2-enamide (larger than 0.10)
Source tissue: A-2780 cell; HCT-116 cell; PC-3 cell
Application: medicine (a representative compound, (2E)-N-hydroxy-3-[2-(2-phenylethyl)-1-(2-pyrrolidin-1-ylethyl)-1H-benzimidazol-5-yl]prop-2-enamide, SB639, has demonstrated antitumor activity in a colon cancer xenograft model)
Names used: HDAC1; histone deacetylase